Organism: Homo sapiens

Steps:

Step 1. Defective ATRX does not bind DAXX
Failed reaction: it does not take place, and no products form. Normal inputs: DAXX + ATRX truncation mutants (DAXX binding region)
Compartment: nucleoplasm
ATRX mutations identified in cancer are frequently nonsense and frameshift mutations that result in premature protein truncation. Mutant ATRX proteins are usually undetectable in the nucleus (Jiao et al. 2011). Missense mutants of ATRX have not been functionally tested in the context of the full length protein (Jiao et al. 2011). ATRX likely contains two DAXX-binding modules. The module mapping to amino acids 1189-1326 strongly binds to DAXX and is thought to be the main DAXX interaction domain. The module mapping to amino acids 321-865 weakly binds to DAXX (Tang et al. 2004), if at all (Wang et al. 2017). A truncation mutant of ATRX that consists of the N-terminal 338 amino acids, generated by directed mutagenesis, does not bind to DAXX (Tang et al. 2004). The minimal portion of ATRX that can, on its own, interact with DAXX involves amino acids 1253-1326 (Wang et al. 2017). Some ATRX missense mutants have been functionally evaluated in the context of the fragment that consists of amino acids 1253-1326 (Wang et al. 2017), but are not shown here. All ATRX truncation mutants in which the stop codon occurs upstream of the amino acid 339 are annotated as loss-of-function mutants. These include the following nonsense mutants:
ATRX E63*
ATRX S79*
ATRX G161*
ATRX Q176*
ATRX Q177*
ATRX Y187*
ATRX R188*
ATRX Q193*
ATRX S213*
ATRX W222*
ATRX R250*
ATRX L253*
ATRX W263*
ATRX Y266*
ATRX E288*
ATRX Q292*
ATRX K319*
and the following frameshift mutants:
ATRX A23Hfs*18
ATRX S112Qfs*15
ATRX G124Vfs*3
ATRX R160Pfs*29
ATRX H166Mfs*4
ATRX Q176Hfs*13
ATRX D184Ifs*22
ATRX P190Hfs*15
ATRX Y204*
ATRX M205*
ATRX C268Qfs*18
ATRX L273Ffs*9
ATRX L274Ffs*8
ATRX K329Ifs*3
ATRX K330Nfs*2.
All ATRX truncation mutants that lack the second DAXX-binding module are annotated as candidate loss-of-function mutants. These include the following nonsense mutants of ATRX:
ATRX Y341*
ATRX Q391*
ATRX E431*
ATRX K455*
ATRX K459*
ATRX E482*
ATRX E533*
ATRX Q545*
ATRX G551*
ATRX S567*
ATRX E585*
ATRX E625*
ATRX E643*
ATRX R666*
ATRX E680*
ATRX Q727*
ATRX S729*
ATRX S750*
ATRX R781*
ATRX K782*
ATRX S788*
ATRX R808*
ATRX K823*
ATRX K826*
ATRX K967*
ATRX K983*
ATRX Q984*
ATRX K1052*
ATRX E1065*
ATRX G1071*
ATRX S1101*
ATRX E1119*
ATRX E1159*
and the following frameshift mutants of ATRX:
ATRX S342*
ATRX K358Nfs*2
ATRX L359Hfs*3
ATRX L359Tfs*3
ATRX I360Rfs*6
ATRX I383Nfs*11
ATRX T387Qfs*27
ATRX K425Rfs*8
ATRX N428Yfs*5
ATRX L452Ffs*12
ATRX S471Vfs*43
ATRX V478Ffs*36
ATRX L513*
ATRX T534Wfs*3
ATRX Q554Rfs*21
ATRX S558Ifs*4
ATRX K562*
ATRX L639Wfs*10
ATRX P663Yfs*10
ATRX L664*
ATRX N676Kfs*17
ATRX T684Sfs*2
ATRX E723Dfs*9
ATRX V725Gfs*7
ATRX I737Kfs*3
ATRX L738Gfs*13
ATRX S747Ffs*6
ATRX S747Rfs*6
ATRX D774Mfs*29
ATRX K778Nfs*23
ATRX S784Lfs*13
ATRX D791*
ATRX T792Ifs*12
ATRX S797*
ATRX K823Rfs*7
ATRX A834Pfs*35
ATRX R840Efs*29
ATRX R840Kfs*9
ATRX T844Yfs*5
ATRX G859Efs*10
ATRX G859Rfs*4
ATRX S871Hfs*34
ATRX S876Lfs*29
ATRX Q883Rfs*13
ATRX R885Sfs*21
ATRX E886Dfs*10
ATRX E886Lfs*18
ATRX F888Sfs*17
ATRX K910*
ATRX K945Rfs*25
ATRX V957Sfs*7
ATRX K971Tfs*31
ATRX E976Dfs*2
ATRX E991Gfs*9
ATRX K993Rfs*10
ATRX K994Efs*6
ATRX P995Tfs*5
ATRX K1001Nfs*3
ATRX V1002*
ATRX E1010Mfs*24
ATRX E1017Dfs*5
ATRX K1018Rfs*5
ATRX K1045*
ATRX I1049*
ATRX I1049Kfs*69
ATRX I1049Mfs*3
ATRX I1049Nfs*4
ATRX K1057Rfs*61
ATRX K1081Rfs*37
ATRX D1106Ifs*12
ATRX C1122Lfs*8
ATRX D1126Rfs*3
ATRX R1128Sfs*2
ATRX K1143Rfs*47
ATRX T1172Lfs*18.
Where:
  ATRX truncation mutants (DAXX binding region) = any of ATRX E63*, ATRX S79*, ATRX R160Pfs*29, ATRX G161*, ATRX H166Mfs*4, ATRX Q176*, ATRX Q176Hfs*13, ATRX Q177*, ATRX D184Ifs*22, ATRX Y187*, ATRX R188*, ATRX P190Hfs*15, ATRX Q193*, ATRX Y204*, ATRX M205*, ATRX S213*, ATRX W222*, ATRX R250*, ATRX L253*, ATRX W263*, ATRX Y266*, ATRX C268Qfs*18, ATRX L273Ffs*9, ATRX L274Ffs*8, ATRX E288*, ATRX Q292*, ATRX K319*, ATRX K329Ifs*3, ATRX K330Nfs*2, ATRX Y341*, ATRX S342*, ATRX K358Nfs*2, ATRX L359Hfs*3, ATRX L359Tfs*3, ATRX I360Rfs*6, ATRX I383Nfs*11, ATRX T387Qfs*27, ATRX Q391*, ATRX K425Rfs*8, ATRX N428Yfs*5, ATRX E431*, ATRX L452Ffs*12, ATRX K455*, ATRX K459*, ATRX S471Vfs*43, ATRX V478Ffs*36, ATRX E482*, ATRX L513*, ATRX E533*, ATRX T534Wfs*3, ATRX Q545*, ATRX G551*, ATRX Q554Rfs*21, ATRX S558Ifs*4, ATRX K562*, ATRX S567*, ATRX E585*, ATRX E625*, ATRX L639Wfs*10, ATRX E643*, ATRX P663Yfs*10, ATRX L664*, ATRX R666*, ATRX N676Kfs*17, ATRX E680*, ATRX T684Sfs*2, ATRX E723Dfs*9, ATRX V725Gfs*7, ATRX Q727*, ATRX S729*, ATRX I737Kfs*3, ATRX L738Gfs*13, ATRX S747Ffs*6, ATRX S747Rfs*6, ATRX S750*, ATRX D774Mfs*29, ATRX K778Nfs*23, ATRX R781*, ATRX K782*, ATRX S784Lfs*13, ATRX S788*, ATRX D791*, ATRX S797*, ATRX T792Ifs*12, ATRX R808*, ATRX K823*, ATRX K823Rfs*7, ATRX K826*, ATRX A834Pfs*35, ATRX R840Efs*29, ATRX R840Kfs*9, ATRX T844Yfs*5, ATRX G859Efs*10, ATRX G859Rfs*4, ATRX S871Hfs*34, ATRX S876Lfs*29, ATRX Q883Rfs*13, ATRX R885Sfs*21, ATRX E886Dfs*10, ATRX E886Lfs*18, ATRX F888Sfs*17, ATRX K910*, ATRX K945Rfs*25, ATRX V957Sfs*7, ATRX K967*, ATRX K971Tfs*31, ATRX E976Dfs*2, ATRX K983*, ATRX Q984*, ATRX E991Gfs*9, ATRX K993Rfs*10, ATRX K994Efs*6, ATRX P995Tfs*5, ATRX K1001Nfs*3, ATRX V1002*, ATRX E1010Mfs*24, ATRX E1017Dfs*5, ATRX K1018Rfs*5, ATRX K1045*, ATRX I1049*, ATRX I1049Kfs*69, ATRX I1049Mfs*3, ATRX I1049Nfs*4, ATRX K1052*, ATRX K1057Rfs*61, ATRX E1065*, ATRX G1071*, ATRX K1081Rfs*37, ATRX S1101*, ATRX D1106Ifs*12, ATRX E1119*, ATRX C1122Lfs*8, ATRX D1126Rfs*3, ATRX R1128Sfs*2, ATRX K1143Rfs*47, ATRX E1159*, ATRX T1172Lfs*18
  ATRX R160Pfs*29: with Replacement of residues 160 to 187 by PRRRWASWDCELHCLWTTGQSFSKRFHL
  ATRX H166Mfs*4: with Replacement of residues 166 to 168 by MGL
  ATRX Q176Hfs*13: with Replacement of residues 176 to 187 by HTGQSFSKRFHL
  ATRX D184Ifs*22: with Replacement of residues 184 to 204 by IPFIDTLHCKFLFVRIALSIT
  ATRX P190Hfs*15: with Replacement of residues 190 to 203 by HCKFLFVRIALSIT
  ATRX C268Qfs*18: with Replacement of residues 268 to 284 by QSLCWTWSLHVTAYLRI
  ATRX L273Ffs*9: with Replacement of residues 273 to 280 by FVGLGHCM
  ATRX L274Ffs*8: with Replacement of residues 274 to 280 by FGLGHCM
  ATRX K329Ifs*3: with Replacement of residues 329 to 330 by IR
  ATRX K330Nfs*2: with Replacement of residues 330 to 330 by N
  ATRX K358Nfs*2: with Replacement of residues 358 to 358 by N
  ATRX L359Hfs*3: with Replacement of residues 359 to 360 by HD
  ATRX L359Tfs*3: with Replacement of residues 359 to 360 by TD
  ATRX I360Rfs*6: with Replacement of residues 360 to 364 by RPQPT
  ATRX I383Nfs*11: with Replacement of residues 383 to 392 by NQFCYKITSA
  ATRX T387Qfs*27: with Replacement of residues 387 to 412 by QNYVSLRLLSLCWLILRRLILHWKKT
  ATRX K425Rfs*8: with Replacement of residues 425 to 431 by REKYQRA
  ATRX N428Yfs*5: with Replacement of residues 428 to 431 by YQRA
  ATRX L452Ffs*12: with Replacement of residues 452 to 462 by FGKEGYFKVRS
  ATRX S471Vfs*43: with Replacement of residues 471 to 512 by VSTCIRMFQQRNKEQIKVPVVNIRNLIEKKNLNMNLPTLLKI
  ATRX V478Ffs*36: with Replacement of residues 478 to 512 by FQQRNKEQIKVPVVNIRNLIEKKNLNMNLPTLLKI
  ATRX T534Wfs*3: with Replacement of residues 534 to 535 by WN
  ATRX Q554Rfs*21: with Replacement of residues 554 to 573 by RSGEFICKIKYFFKRQQRRY
  ATRX S558Ifs*4: with Replacement of residues 558 to 560 by IHL
  ATRX L639Wfs*10: with Replacement of residues 639 to 647 by WLKMKFHYF
  ATRX P663Yfs*10: with Replacement of residues 663 to 671 by YTLEATDRN
  ATRX N676Kfs*17: with Replacement of residues 676 to 691 by KNVMKQLRRNKNYQFQ
  ATRX T684Sfs*2: with Replacement of residues 684 to 684 by S
  ATRX E723Dfs*9: with Replacement of residues 723 to 730 by DCGSKFRF
  ATRX V725Gfs*7: with Replacement of residues 725 to 730 by GSKFRF
  ATRX I737Kfs*3: with Replacement of residues 737 to 738 by KR
  ATRX L738Gfs*13: with Replacement of residues 738 to 749 by GEQDESQFFFRY
  ATRX S747Ffs*6: with Replacement of residues 747 to 751 by FFFRY
  ATRX S747Rfs*6: with Replacement of residues 747 to 751 by RLCMI
  ATRX D774Mfs*29: with Replacement of residues 774 to 801 by MIKEKGNEKVLHLAQILILKRANQLRAL
  ATRX K778Nfs*23: with Replacement of residues 778 to 799 by NEKVLHLAQILILKRANQLRAL
  ATRX S784Lfs*13: with Replacement of residues 784 to 795 by LILKRANQLRAL
  ATRX T792Ifs*12: with Replacement of residues 792 to 802 by ILKRANQLRAL
  ATRX K823Rfs*7: with Replacement of residues 823 to 828 by RDKEHE
  ATRX A834Pfs*35: with Replacement of residues 834 to 867 by PEPPKKEFQIQKILTLLKMRNTAKKEWIIKGTKI
  ATRX R840Efs*29: with Replacement of residues 840 to 867 by EFQIQKILTLLKMRNTAKKEWIIKGTKI
  ATRX R840Kfs*9: with Replacement of residues 840 to 847 by KNSKYKRF
  ATRX T844Yfs*5: with Replacement of residues 844 to 847 by YKRF
  ATRX G859Efs*10: with Replacement of residues 859 to 867 by EWIIKGTKI
  ATRX G859Rfs*4: with Replacement of residues 859 to 861 by RNG
  ATRX S871Hfs*34: with Replacement of residues 871 to 903 by HKKDHLMMLKENKRERLSLQQKAQLIKTRPSWN
  ATRX S876Lfs*29: with Replacement of residues 876 to 903 by LMMLKENKRERLSLQQKAQLIKTRPSWN
  ATRX Q883Rfs*13: with Replacement of residues 883 to 894 by RERDFLFSRRHS
  ATRX R885Sfs*21: with Replacement of residues 885 to 904 by SKRLSLQQKAQLIKTRPSWN
  ATRX E886Dfs*10: with Replacement of residues 886 to 894 by DFLFSRRHS
  ATRX E886Lfs*18: with Replacement of residues 886 to 902 by LSLQQKAQLIKTRPSWN
  ATRX F888Sfs*17: with Replacement of residues 888 to 903 by SLQQKAQLIKTRPSWN
  ATRX K945Rfs*25: with Replacement of residues 945 to 968 by RASISKPKHVKKYRMAYLILQRNS
  ATRX V957Sfs*7: with Replacement of residues 957 to 962 by STGWLI
  ATRX K971Tfs*31: with Replacement of residues 971 to 1000 by TRAMKLLKMIKSRAKRELKKKRNLQTLRKK
  ATRX E976Dfs*2: with Replacement of residues 976 to 976 by D
  ATRX E991Gfs*9: with Replacement of residues 991 to 998 by GKKETFRL
  ATRX K993Rfs*10: with Replacement of residues 993 to 1001 by RNLQTLRKK
  ATRX K994Efs*6: with Replacement of residues 994 to 998 by ETFRL
  ATRX P995Tfs*5: with Replacement of residues 995 to 998 by TFRL
  ATRX K1001Nfs*3: with Replacement of residues 1001 to 1002 by NN
  ATRX E1010Mfs*24: with Replacement of residues 1010 to 1032 by MNLHLMALKSYLSEKKFVIFLRA
  ATRX E1017Dfs*5: with Replacement of residues 1017 to 1020 by DLRA
  ATRX K1018Rfs*5: with Replacement of residues 1018 to 1021 by RKVT
  ATRX I1049Kfs*69: with Replacement of residues 1049 to 1116 by KEIKLLKRRMNYLIMLRSQQGKEIVVTLQRIKRVRMEHMVERRKGASCLERVQGRDKIVHHLILRNIP
  ATRX I1049Mfs*3: with Replacement of residues 1049 to 1050 by MR
  ATRX I1049Nfs*4: with Replacement of residues 1049 to 1051 by NKR
  ATRX K1057Rfs*61: with Replacement of residues 1057 to 1116 by RMNYLIMLRSQQGKEIVVTLQRIKRVRMEHMVERRKGASCLERVQGRDKIVHHLILRNIP
  ATRX K1081Rfs*37: with Replacement of residues 1081 to 1116 by RVRMEHMVERRKGASCLERVQGRDKIVHHLILRNIP
  ATRX D1106Ifs*12: with Replacement of residues 1106 to 1116 by IVHHLILRNIP
  ATRX C1122Lfs*8: with Replacement of residues 1122 to 1128 by LTLLIRD
  ATRX D1126Rfs*3: with Replacement of residues 1126 to 1127 by RD
  ATRX R1128Sfs*2: with Replacement of residues 1128 to 1128 by S
  ATRX K1143Rfs*47: with Replacement of residues 1143 to 1188 by REILRKYKVAHHHLMLRKVLKIIKRRSKELHLKRRQSLSRRKRETP
  ATRX T1172Lfs*18: with Replacement of residues 1172 to 1188 by LHLKRRQSLSRRKRETP
Evidence (PubMed): 28875424, 14990586, 21252315

Members (2): ATRX, DAXX

Pathway: Defective Inhibition of DNA Recombination at Telomere Due to ATRX Mutations
Reactome R-HSA-9670615

Parent pathway: Defective Inhibition of DNA Recombination at Telomere

Many tumors that are positive for markers of alternative lengthening of telomeres (ALT) harbor loss-of-function mutations in the ATRX gene, encoding a chromatin remodeling protein ATRX. ATRX is thought to act together with DAXX and histone H3F3A to inhibit DNA recombination at telomere ends. For review, please refer to Heaphy et al. 2011, Gocha et al. 2014, Pickett and Reddel 2015, Amorim et al. 2016.
Evidence (PubMed): 27657132, 21719641, 26581522, 23219603